A compound

Properties:
- Formula: C4H8O2
- Exact mass: 88.0524
- Mol weight: 88.11

Name of this compound: 1,4-Dioxane
KEGG compound C14440
Also called: p-Dioxane

Cross-references:
- CAS: 123-91-1
- PubChem: 17395440
- PDB-CCD: DIO[PDBj]
- NIKKAJI: J2.502J
